Phentermine
KEGG compound C07438
Also called: alpha,alpha-Dimethylphenethylamine

Properties
* Formula: C10H15N
* Exact mass: 149.1204
* Mol weight: 149.23

Comment
* Same as: D05458

Cross-references
* CAS: 122-09-8
* PubChem: 9642
* NIKKAJI: J5.348A
